Cyp7b1, cytochrome P450, family 7, subfamily b, polypeptide 1 (Rattus norvegicus)

Lipid-related gene in the LIPID MAPS Proteome Database (LMP012511). Gene ID 25429. UniProt Q63688.

Alternate names: 25-hydroxycholesterol 7-alpha-hydroxylase; HCT-1; cytochrome P450 7B1; oxysterol 7-alpha-hydroxylase; hippocampal transcript 1 protein; cytochrome P450, subfamily 7B, polypeptide 1;
Map Location: 2q24
EC Number: 1.14.13.100
Summary: member of the p450 subfamily of cholesterol metabolizing enzymes that performs 7alpha-hydroxylation of 27-hydroxycholesterol in a bile synthesis pathway alternative to the classical cholesterol disposal pathway [RGD, Feb 2006]
Catalytic Activity: Cholest-5-ene-3-beta,25-diol + NADPH + O(2) = cholest-5-ene-3-beta,7-alpha,25-triol + NADP(+) + H(2)O.
Catalytic Activity: Cholest-5-ene-3-beta,27-diol + NADPH + O(2) = cholest-5-ene-3-beta,7-alpha,27-triol + NADP(+) + H(2)O.
Cofactor: Name=heme; Xref=ChEBI:CHEBI:30413; Evidence= ;
Pathway: Lipid metabolism; bile acid biosynthesis.
Similarity: Belongs to the cytochrome P450 family
Subcellular Location: Endoplasmic reticulum membrane; Peripheral membrane protein. Microsome membrane; Peripheral membrane protein.
Tissue Specificity: Highly expressed in brain; also expressed in liver and kidney.
KEGG pathways: Primary bile acid biosynthesis; Steroid hormone biosynthesis
GO function: 25-hydroxycholesterol 7alpha-hydroxylase activity (IEA); heme binding (IEA); iron ion binding (IEA); oxysterol 7-alpha-hydroxylase activity (TAS)
GO process: bile acid biosynthetic process (TAS); cholesterol metabolic process (TAS); circadian rhythm (IDA); memory (IDA); response to cAMP (IEP); response to drug (IEP)
GO component: endoplasmic reticulum (IEA); membrane (IEA)
Domains: Cytochrome P450; Cytochrome P450, E-class, group IV